Regulon: TPP regulon
Species: Burkholderia vietnamiensis G4
Database: RegPrecise 3
Biological process: Thiamine biosynthesis
Effector: Thiamine pyrophosphate
Regulator family: RF00059
Regulog: TPP - Burkholderia
Regulator type: RNA regulatory element
Size: 5 genes in 2 operons
Method: comparative genomics reconstruction; positions are relative to the first gene's start codon

Regulated operons:
Operon thiO-thiS-thiG-thiE
  Element: CGACGAAACAGGGGT... at -356 (score 61.8)
  thiO (Bcep1808_0389): Glycine oxidase ThiO (EC 1.4.3.19)
  thiS (Bcep1808_0390): Sulfur carrier protein ThiS
  thiG (Bcep1808_0391): Thiazole biosynthesis protein ThiG
  thiE (Bcep1808_0392): Thiamin-phosphate pyrophosphorylase (EC 2.5.1.3)
Operon thiC
  Element: GCTGCTAACGCGGGG... at -242 (score 59)
  thiC (Bcep1808_1132): Thiamin biosynthesis protein ThiC
